Reaction: a 2-acyl-sn-glycero-3-phosphoethanolamine + a fatty acyl-[ACP] = holo-[ACP] + a 1,2-diacyl-sn-glycero-3-phosphoethanolamine
Not balanced or not checked.
Compounds:
- a 2-acyl-sn-glycero-3-phosphoethanolamine (MNXM101606; chebi:65213), C6H13NO7P*, charge 0, SMILES [*]C(=O)O[C@H](CO)COP(=O)([O-])OCC[NH3+]
- a fatty acyl-[ACP] (MNXM1090837; rheaG:14125)
- holo-[ACP] (MNXM1091285; rheaG:9685)
- a 1,2-diacyl-sn-glycero-3-phosphoethanolamine (MNXM1108118; chebi:64612), C7H12NO8P*2, charge 0, SMILES [*]C(=O)OC[C@H](COP(=O)([O-])OCC[NH3+])OC([*])=O

The same reaction in each source database:
- Rhea: a 2-acyl-sn-glycero-3-phosphoethanolamine + a fatty acyl-[ACP] = a 1,2-diacyl-sn-glycero-3-phosphoethanolamine + holo-[ACP]

Names: acyl-[acyl-carrier-protein]--phospholipid O-acyltransferase
EC numbers: 2.3.1.40 (acyl-[acyl-carrier-protein]--phospholipid O-acyltransferase)
Source identifiers: Rhea 10304
MetaNetX MNXR165399
